Organism: Homo sapiens
Source: HGNC, mainclass

Members (3):
1. KHDRBS1, KHDRBS2, KHDRBS3

Category: Signal transduction and activation of RNA metabolism family